# Mequitazine
Type: chemical
Organism: Homo sapiens
Identifier: CHEBI:31821

Targets:
- Mequitazine (chemical) down-regulates the activity of HRH1 by chemical inhibition. PMID 18446005